2-Methylbutanoyl-CoA:(acceptor) oxidoreductase
KEGG reaction R03173

Equation
2-Methylbutanoyl-CoA + Acceptor <=> 2-Methylbut-2-enoyl-CoA + Reduced acceptor
